Regulon: AcoR regulon
Species: Bacillus cereus ATCC 14579
Database: RegPrecise 3
Biological process: Acetoin utilization
Effector: Acetoin
Regulator family: Fis
Regulator locus tag: BC2766
Regulog: AcoR - Bacillales
Regulator type: Transcription factor
Regulation mode: activator
Size: 4 genes in 1 operons
Method: comparative genomics reconstruction; positions are relative to the first gene's start codon

Regulated operons:
- acoA-acoB-acoC-acoL. Site: GACAAAACGAGACAAATGTCTCATTTTGTCCA at -135 (score 7.8). Genes: acoA (BC2779): Acetoin dehydrogenase E1 component alpha-subunit (EC 1.2.4.-); acoB (BC2778): Acetoin dehydrogenase E1 component beta-subunit (EC 1.2.4.-); acoC (BC2777): Dihydrolipoamide acetyltransferase component (E2) of acetoin dehydrogenase complex (EC 2.3.1.-); acoL (BC2776): Dihydrolipoamide dehydrogenase of acetoin dehydrogenase (EC 1.8.1.4).
